RCOR2 (Homo sapiens): relations recorded in Comparative Toxicogenomics Database
Pathway Commons computed the links between genes from records about chemicals. Many just mean that two genes share a chemical or a treatment in the cited papers.

RCOR2 has its expression controlled by NOG [PMID 27188386].
RCOR2 is affected by 4,4'-sulfonyldiphenol [PMID 31601247]; FR900359 [PMID 37730182]; S-(1,2-dichlorovinyl)-L-cysteine [PMID 35811015]; acrylamide [PMID 32763439]; aldehyde [PMID 25014914]; all-trans-retinoic acid [PMID 33167477]; atrazine [PMID 22378314]; benzo[a]pyrene [PMID 27901495]; butanal [PMID 26079696]; caffeine [PMID 35688186]; coumarin [PMID 35688186]; diazinon [PMID 22964155]; dorsomorphin [PMID 27188386]; fulvestrant [PMID 31601247]; lipopolysaccharide [PMID 35811015]; niclosamide [PMID 36318118]; paracetamol [PMID 22230336]; pentanal [PMID 26079696]; phenylmercury acetate [PMID 26272509, 27188386]; propanal [PMID 26079696]; sulforaphane [PMID 31838189]; temozolomide [PMID 31758290]; thimerosal [PMID 27188386]; tunicamycin [PMID 22378314]; valproic acid [PMID 23179753, 25979313, 26272509, 27188386, 28001369, 29154799].